SETD7: innate immunity interactions
Curated in InnateDB. Organism: Homo sapiens.

SERTAD1 physically associates with SETD7 (physical association). coimmunoprecipitation, epithelial cell, embryonic kidney cell line, PMID 21988832